L-proline biosynthesis in Brucella ovis (strain ATCC 25840 / 63/290 / NCTC 10512)

Class: Amino-acid biosynthesis

Sub-pathway: L-glutamate 5-semialdehyde from L-glutamate
Step 1 of 2: Glutamate 5-kinase, gene proB (BOV_1777), UniProt A5VSI4, EC 2.7.2.11
  L-glutamate + ATP = L-glutamyl 5-phosphate + ADP [RHEA:14877]
  Location: Cytoplasm
  Evidence for the pathway: by sequence model
Step 2 of 2: Gamma-glutamyl phosphate reductase, gene proA (BOV_1776), UniProt A5VSI3, EC 1.2.1.41
  L-glutamate 5-semialdehyde + phosphate + NADP(+) = L-glutamyl 5-phosphate + NADPH + H(+) [RHEA:19541]
  Location: Cytoplasm
  Evidence for the pathway: by sequence model
